A KEGG ortholog group

Pathways
ABC transporters (map02010)

Functional classification
KEGG Orthology (KO) > Brite Hierarchies > Protein families: signaling and cellular processes > Transporters
Transporters > ABC transporters, prokaryotic type > Phosphate and amino acid transporters > Glutamate transporter

This ortholog is glutamate transport system permease protein.
KEGG ortholog K10007
Symbol: gluD

Cross-references
COG: COG0765
TC: 3.A.1.3.9

References
Walshaw DL et al. Distribution of a sub-class of bacterial ABC polar amino acid transporter and identification of an N-terminal region involved in solute specificity. FEBS Lett 414:397-401 (1997) PMID:9315727
Kronemeyer W et al. Structure of the gluABCD cluster encoding the glutamate uptake system of Corynebacterium glutamicum. J Bacteriol 177:1152-8 (1995) PMID:7868586
